Organism: Homo sapiens
Source: UniProt tissue, tissue

Members (5):
1. ADGRF1, ADGRF2P, ATAD3A, FOXA1, RNF43

Category: Lung adenocarcinomas